Pathway: glycolysis
Organism: Novosphingobium aromaticivorans (strain ATCC 700278 / DSM 12444 / CCUG 56034 / CIP 105152 / NBRC 16084 / F199)

Class: Carbohydrate degradation

Sub-pathway: D-glyceraldehyde 3-phosphate and glycerone phosphate from D-glucose
Step 2 of 4: Glucose-6-phosphate isomerase, gene pgi (Saro_1809), UniProt Q2G7C4, EC 5.3.1.9
  alpha-D-glucose 6-phosphate = beta-D-fructose 6-phosphate [RHEA:11816]
  Location: Cytoplasm
  Evidence for the pathway: by sequence model

Sub-pathway: pyruvate from D-glyceraldehyde 3-phosphate
Step 2 of 5: Phosphoglycerate kinase, gene pgk (Saro_1965), UniProt Q2G6W8, EC 2.7.2.3
  (2R)-3-phosphoglycerate + ATP = (2R)-3-phospho-glyceroyl phosphate + ADP [RHEA:14801]
  Location: Cytoplasm
  Evidence for the pathway: by sequence model
Step 3 of 5: 2,3-bisphosphoglycerate-dependent phosphoglycerate mutase, gene gpmA (Saro_3265), UniProt Q2G373, EC 5.4.2.11
  (2R)-2-phosphoglycerate = (2R)-3-phosphoglycerate [RHEA:15901]
  Function: Catalyzes the interconversion of 2-phosphoglycerate and 3-phosphoglycerate.
  Evidence for the pathway: by sequence model
Step 4 of 5: Enolase, gene eno (Saro_2223), UniProt Q2G662, EC 4.2.1.11
  (2R)-2-phosphoglycerate = phosphoenolpyruvate + H2O [RHEA:10164]
  Cofactors: Mg(2+)
  Location: Cytoplasm. Secreted. Cell surface
  Evidence for the pathway: by sequence model
